Intermittent injections of osteocalcin reverse autophagic dysfunction and endoplasmic reticulum stress resulting from diet-induced obesity in the vascular tissue via the NFKB-p65-dependent mechanism
Intermittent injections of osteocalcin reverse autophagic dysfunction and endoplasmic reticulum stress resulting from diet-induced obesity in the vascular tissue via the NFκB-p65-dependent mechanism. Bo Zhou, et al. Cell Cycle. 2013 Jun 15;12(12):1901-1913. PMC3735704

Figure 8. Schematic representation of the putative mechanisms characterizing the functional interaction between autophagy, ER stress and insulin signaling. In tunicamycin-induced cells, osteocalcin may activate NFκB-dependent intracellular signaling pathway via inducing NFκB nuclear translocation, leading to decreased ER stress and autophagy. Simultaneously, inhibited ER stress can activate Akt/mTOR signaling pathway, thereby autophagic dysfunction is reversed by triggering mTOR activity. As a result, osteocalcin treatment may suppress autophagy and ER stress via the NFκB-p65-dependent mechanism.

Possible Homo sapiens genes, matched automatically to the figure's text: MTOR, AKT3, AKT2, NFKB1, AKT1
